Type: synthetic organic, approved drug

Targets:
1. Janus kinase 1 [JAK1] (inhibitor, inhibition; pIC50 7.8; human; PMID 24417533)
2. Janus kinase 2 [JAK2] (inhibitor, inhibition; pIC50 7.1; human; PMID 24417533)
3. Janus kinase 3 [JAK3] (inhibitor, inhibition; pIC50 6.7-9.0; human; PMID 21105711, 14593182)
4. Janus kinase 3 [JAK3] (inhibitor, inhibition; pIC50 8.2; human; PMID 27572962)
5. Janus kinase 3 [JAK3] (inhibitor, inhibition; pIC50 7.3; human; PMID 24417533)
6. protein kinase N1 [PKN1] (inhibitor, inhibition, non-selective; pIC50 6.9; human; PMID 27572962)
7. tyrosine kinase 2 [TYK2] (inhibitor, inhibition; pIC50 6.3; human; PMID 24417533)

Ligand: tofacitinib